EC 3.1.26.8: ribonuclease M5 (BRENDA)
Reaction: endonucleolytic cleavage of RNA, removing 21 and 42 nucleotides, respectively, from the 5'- and 3'-termini of a 5S-rRNA precursor
Class: Hydrolases > Acting on ester bonds > Endoribonucleases producing 5'-phosphomonoesters
Synonyms: 5S ribosomal maturation nuclease, 5S ribosomal RNA maturase, 5S ribosomal RNA maturation endonuclease, alkaline ribonuclease, nuclease, ribo-, nuclease, ribosomal ribonucleate maturation endoribo-, ribonuclease M5, ribosomal RNA maturation endonuclease, RNase M5

Protein in Bacillus subtilis: studied in [Sogin 1977, Pace 1984, Stahl 1980, Meyhack 1978a, Meyhack 1978b, Meyhack 1977, Stahl 1984]; gene rnmV [Condon 2002]; gene yabF, proposition to rename the gene rnmV [Condon 2001]
Reaction and mechanism in Bacillus subtilis: endonucleolytic cleavage of RNA, removing 21 and 42 nucleotides, respectively, from the 5'- and 3'-termini of a 5S-rRNA precursor (reaction scheme) [Condon 2001]
Natural substrates and products in Bacillus subtilis: 5S rRNA precursor + H2O -> ? (responsible for terminal maturation of 5S rRNA) [Sogin 1977]; 5S precursor rRNA + H2O -> mature 5S rRNA (enzyme is responsible for maturation of 5S rRNA) [Condon 2002, Condon 2001]; the enzyme is highly conserved among G + C Gram-positive bacteria, phylogenetic distribution [Condon 2001]
Substrates and products in Bacillus subtilis: 5S rRNA precursor + H2O -> mature 5S rRNA + oligonucleotides (the enzyme cleaves 21 and 42 nucleotides respectively from the 5'-terminus and the 3'-terminus to yield the mature 116 nucleotide 5S rRNA; product: the enzyme cleaves 21 and 42 nucleotides respectively from the 5'-terminus and the 3'-terminus to yield the mature 116 nucleotide 5S rRNA) [Sogin 1977]; 5S rRNA precursor + H2O -> mature 5S rRNA + oligonucleotides (the enzyme attacks a ribonucleoprotein substrate consisting of protein BL16 in complex with the 5S rRNA precursor) [Pace 1984]; artificial 5S rRNA precursor + H2O -> ? [Pace 1984]; artificial 5S rRNA precursor substrate in complex with BL16 subunit + H2O -> ? [Pace 1984]; RNA + H2O -> ? [Pace 1984]; RNA in complex with BL16 subunit + H2O -> ? [Pace 1984]; 5S rRNA precursor + H2O -> mature 5S rRNA + oligonucleotides (the enzyme cleaves twice in double-helical region of a 179-nucleotide precursor of 5S rRNA to yield mature 5S rRNA of 116 nucleotides plus fragments of 21 and 42 nucleotides. The conformation, not sequence, is the important feature in the locale of the cleaved bonds) [Stahl 1980, Meyhack 1978a, Meyhack 1978b, Meyhack 1977]; 5S rRNA precursor + H2O -> mature 5S rRNA + oligonucleotides (recognition elements in potential RNase M5 substrates mainly reside in the mature moiety of the precursor. The enzyme recognizes the overall conformation of potential substrates) [Meyhack 1978a]; 5S rRNA precursor + H2O -> mature 5S rRNA + oligonucleotides (symmetrically arranged sequences are not used in the RNase M5 interaction) [Meyhack 1978b]; 5S rRNA precursor + H2O -> mature 5S rRNA + oligonucleotides (the 5'-precursor-specific segment contains one or more components recognized by RNase M5 during its interaction with the p5A substrate) [Meyhack 1977]; the artificial substrate lacking the 5'-terminal precursor segment is cleaved very much more slowly than that lacking 3' segment [Meyhack 1977]; 5S rRNA precursor + H2O -> mature 5S rRNA + oligonucleotides (electrostatic interactions contribute about 65% to the overall binding energy) [Stahl 1984]; 5S precursor rRNA + H2O -> mature 5S rRNA [Condon 2002]; mRNAs are poor or no substrates [Condon 2002]; 5S precursor rRNA + H2O -> mature 5S rRNA (in contrast to the Escherichia coli enzyme, the Bacillus subtilis enzyme cleaves the 5S rRNA in a double-stranded region that extends from the L5 arm in one step) [Condon 2001]
Metals and ions in Bacillus subtilis: Ca2+ (divalent cation, metal or polyamine is required) [Sogin 1977]; K+ (activates, inhibition above 0.1 M) [Sogin 1977]; Mg2+ (divalent cation, metal or polyamine is required) [Sogin 1977]; Mn2+ (divalent cation, metal or polyamine is required) [Sogin 1977]
Activators (+) in Bacillus subtilis: NH4+ (activates, inhibition above 0.1 M) [Sogin 1977]; putrescine (divalent cation, metal or polyamine is required, 0.01 M putrescine is as effective as Mg2+) [Sogin 1977]; spermidine (divalent cation, metal or polyamine is required, 0.3 mM is as effective as Mg2+) [Sogin 1977]
Inhibitors (-) in Bacillus subtilis: Zn2+ (inhibits in presence of Mg2+) [Sogin 1977]
KM in Bacillus subtilis: 0.00003 mM for RNA in complex with BL16 subunit [Pace 1984]; 0.00015 mM for RNA [Pace 1984]
kcat in Bacillus subtilis: 0.00667 s-1 for artificial 5S rRNA precursor [Pace 1984]; 0.0567 s-1 for artificial 5S rRNA precursor substrate in complex with BL16 subunit [Pace 1984]
Variants in Bacillus subtilis: construction of mutant strains which shows significantly altered expression of some genes, e.g. ctsR, due to mutated RNase M5 which does not process 5S pre-rRNA, the effect on odhAB and sucCD operons is indirect, overview [Condon 2002]; bacteria lacking the gene rnmV do not produce mature 5S RNA, but it is nonessential for cell viability and not necessary for ribosomal function [Condon 2001]
Subunits in Bacillus subtilis: RNase M5 complex includes two proteins. One of these proteins is ribosomal protein BL16, the other, the alpha component is required for catalysis [Pace 1984]; 15000 Da is the MW of the beta component, SDS-PAGE [Stahl 1984]
Molecular weight in Bacillus subtilis: 15000 Da (15000 Da is the MW of the beta component, SDS-PAGE) [Stahl 1984]
pH optimum in Bacillus subtilis: 7-8.5 [Sogin 1977]
Cloning in Bacillus subtilis: gene yabF, overexpression in Escherichia coli [Condon 2001]
Purification in Bacillus subtilis: partial [Sogin 1977]; purification of beta-component [Stahl 1984]; native from strain SSB306 containing a modified L6 protein, recombinant from Escherichia coli [Condon 2001]
Names used in Bacillus subtilis: RNase M5 [Condon 2002, Condon 2001]; 5S ribosomal maturation nuclease [Condon 2001]; 5S ribosomal RNA maturase [Condon 2001]; 5S ribosomal RNA maturation endonuclease [Condon 2001]

Protein in Geobacillus stearothermophilus: studied in [Allemand 2005]
Natural substrates and products in Geobacillus stearothermophilus: 5S precursor rRNA + H2O -> mature 5S rRNA (5S rRNA maturation) [Allemand 2005]
Substrates and products in Geobacillus stearothermophilus: 5S precursor rRNA + H2O -> mature 5S rRNA [Allemand 2005]
Variants in Geobacillus stearothermophilus: D14A (less than 10% of wild-type activity) [Allemand 2005]; D56A (less than 10% of wild-type activity) [Allemand 2005]; D58A (less than 10% of wild-type activity) [Allemand 2005]; E10A (less than 10% of wild-type activity) [Allemand 2005]; G11A (less than 10% of wild-type activity) [Allemand 2005]; G31A (less than 10% of wild-type activity) [Allemand 2005]; G61A (less than 10% of wild-type activity) [Allemand 2005]; I52A (60% of wild-type activity) [Allemand 2005]; I64A (as active as wild-type enzyme) [Allemand 2005]; L107A (less than 10% of wild-type activity) [Allemand 2005]; L162A (about 25% of wild-type activity) [Allemand 2005]; R65A (about 10% of wild-type activity) [Allemand 2005]; Y152A (as active as wild-type enzyme) [Allemand 2005]
Purification in Geobacillus stearothermophilus: RNase M5 mutant enzymes [Allemand 2005]
Names used in Geobacillus stearothermophilus: ribonuclease M5 [Allemand 2005]

Protein in Bacillus subtilis 168: studied in [Sogin 1977]
Natural substrates and products in Bacillus subtilis 168: 5S rRNA precursor + H2O -> ? (responsible for terminal maturation of 5S rRNA) [Sogin 1977]
Substrates and products in Bacillus subtilis 168: 5S rRNA precursor + H2O -> mature 5S rRNA + oligonucleotides (the enzyme cleaves 21 and 42 nucleotides respectively from the 5'-terminus and the 3'-terminus to yield the mature 116 nucleotide 5S rRNA; product: the enzyme cleaves 21 and 42 nucleotides respectively from the 5'-terminus and the 3'-terminus to yield the mature 116 nucleotide 5S rRNA) [Sogin 1977]

Protein in Bacillus sp. (in: Bacteria): studied in [Stiekema 1980]
Substrates and products in Bacillus sp. (in: Bacteria): 5S rRNA precursor + H2O -> mature 5S rRNA + oligonucleotides [Stiekema 1980]
Inhibitors (-) in Bacillus sp. (in: Bacteria): mature 5S RNA (from Bacillus licheniformis, E. coli or Saccharomyces carlsbergensis) [Stiekema 1980]

Protein in Bacillus sp. (in: Bacteria) Q: studied in [Stiekema 1980]
Substrates and products in Bacillus sp. (in: Bacteria) Q: 5S rRNA precursor + H2O -> mature 5S rRNA + oligonucleotides [Stiekema 1980]

References:
[Sogin 1977] Sogin, M.L.; Page, B.; Pace, N.R. Partial purification and properties of a ribosomal RNA maturation endonuclease from Bacillus subtilis (1977), J. Biol. Chem., 252, 1350-1357.
[Pace 1984] Pace, B.; Stahl, D.A.; Pace, N.R. The catalytic element of a ribosomal RNA-processing complex (1984), J. Biol. Chem., 259, 11454-11458.
[Stiekema 1980] Stiekema, W.J.; Raue, H.A.; Duin, M.M.C.; Planta, R.J. Structural features of Bacillus precursor 5S RNA involved in the interaction with RNAase M5 (1980), Nucleic Acids Res., 8, 5411-5421.
[Stahl 1980] Stahl, A.A.; Meyhack, B.; Pace, N.R. Recognition of local nucleotide conformation in contrast to sequence by a rRNA processing endonuclease (1980), Proc. Natl. Acad. Sci. USA, 77, 5644-5648.
[Meyhack 1978a] Meyhack, B.; Pace, N.R. Involvement of the mature domain in the in vitro maturation of Bacillus subtilis precursor 5S ribosomal RNA (1978), Biochemistry, 17, 5804-5810.
[Meyhack 1978b] Meyhack, B.; Pace, B.; Uhlenbeck, O.C.; Pace, N.R. Use of T4 RNA ligase to construct model substrates for a ribosomal RNA maturation endonuclease (1978), Proc. Natl. Acad. Sci. USA, 75, 3045-3049.
[Meyhack 1977] Meyhack, B.; Pace, B.; Pace, N.R. Involvement of precursor-specific segments in the in vitro maturation of Bacillus subtilis precursor 5S ribosomal RNA (1977), Biochemistry, 16, 5009-5015.
[Stahl 1984] Stahl, D.A.; Pace, B.; Marsh, T.; Pace, N.R. The ribonucleoprotein substrate for a ribosomal RNA-processing nuclease (1984), J. Biol. Chem., 259, 11448-11453.
[Condon 2002] Condon, C.; Rourera, J.; Brechemier-Baey, D.; Putzer, H. Ribonuclease M5 has few, if any, mRNA substrates in Bacillus subtilis (2002), J. Bacteriol., 184, 2845-2849.
[Condon 2001] Condon, C.; Brechemier-Baey, D.; Beltchev, B.; Grunberg-Manago, M.; Putzer, H. Identification of the gene encoding the 5S ribosomal RNA maturase in Bacillus subtilis: mature 5S rRNA is dispensable for ribosome function (2001), RNA, 7, 242-253.
[Allemand 2005] Allemand, F.; Mathy, N.; Brechemier-Baey, D.; Condon, C. The 5S rRNA maturase, ribonuclease M5, is a Toprim domain family member (2005), Nucleic Acids Res., 33, 4368-4376.